Text mining of the figure suggests these Homo sapiens genes: CPLX1, SYT1, NSF, SYN3, BDNF, PTEN, MIB1, PDK1, GSK3B, AKT2, MTOR, RICTOR, NRG1

Caption: Proposed roles for miR-137 at the glutamatergic synapse. This figure summarizes the findings of ; , ; , and . miR-137 regulates presynaptic signaling by regulating vesicle trafficking in the axon terminal. miR-137 also targets the mRNA that encodes the L-type calcium channel subunit Cav1.2, which has also been linked to schizophrenia with genome-wide significance. Postsynaptically, miR-137 regulates the levels of glutamatergic receptor subunits GluA1 and GluN2A, and bioinformatic predictions suggest that miR-137 may target the metabotropic glutamate receptor mGluR5 as well as ErbB4, which regulates the strength of glutamatergic synapses. mGluR5 signaling, in turn, increases miR-137 levels. miR-137 also regulates proteins within the PI3K-Akt-mTOR pathway, e.g., p55γ, to regulate neuronal responses to BDNF and Nrg1 signaling. We propose that miR-137 may regulate PI3K-Akt-mTOR signaling downstream of mGluR receptors as well.
Paper: microRNAs Sculpt Neuronal Communication in a Tight Balance That Is Lost in Neurological Disease. Kristen T. Thomas, et al. Front Mol Neurosci. 2018;11:455. PMC6299112, FIGURE 4
Pathway figure: Proposed roles for miR-137 at the glutamatergic synapse
